Target: FAAH
Organism: Homo sapiens
Identifier: O00519
Protein name: Fatty-acid amide hydrolase 1

Regulation collected from pathway and interaction resources:
STAT3 (Signal transducer and activator of transcription 3) induces transcription of FAAH [ExTRI, NTNU.Curated, TRRUST, DoRothEA confidence D; PMID 12556536, 15606754]
IKZF1 (DNA-binding protein Ikaros) induces transcription of FAAH [ExTRI, NTNU.Curated; PMID 15606754]

Intercellular roles and location: intracellular, peripheral, plasma membrane transmembrane, receptor, transmembrane, transmembrane predicted
NetPath pathways: Follicle-stimulating hormone (FSH)